Main metabolic pathway in the bioactivation and DNA adduct formation of BaP in lung
Pulmonary Inflammation Impacts on CYP1A1-Mediated Respiratory Tract DNA Damage Induced by the Carcinogenic Air Pollutant Benzo[a]pyrene. Volker M. Arlt, et al. Toxicol Sci. 2015 Aug;146(2):213-225. PMC4517052, FIG. 1

Main metabolic pathway in the bioactivation and DNA adduct formation of BaP in lung. See text for details. CYP, cytochrome P450; mEH, microsomal epoxide hydrolase; MPO, myleoperoxidase. Inserts: autoradiographic profiles of DNA adducts in lungs formed in mice; the origin, at the bottom left-hand corner, was cut off before exposure. Autoradiographic profiles in the lungs are representative of those observed in the livers. The arrow shows 10-(deoxyguanosin-N2-yl)-7,8,9-trihydroxy-7,8,9,10-tetrahydro-BaP (dG-N2-BPDE).

Possible Homo sapiens genes, matched automatically to the figure's text: CYP1A1, CYP1B1, MPO
